Retinoid Metabolic Process 1 (Mouse)
Organism: Mus musculus
Type: Gene Ontology causal activity model
Gene products: Adh1, Clps, Dgat1, Ldlr, Lpl, Lrat, Pnlip, Rbp1, Rbp2

Steps, upstream to downstream:
1. molecular carrier activity, enabled by Rbp2 [mutant phenotype: PMID 12138113]
   occurs in: cytosol
   part of: retinoid metabolic process [PMID 12138113]
   primary input: all-trans-retinol [PMID 12138113]
   provides input for step 2 (Lrat phosphatidylcholine-retinol O-acyltransferase activity)
2. phosphatidylcholine-retinol O-acyltransferase activity, enabled by Lrat [mutant phenotype: PMID 16115871]
   occurs in: endoplasmic reticulum membrane
   part of: retinoid metabolic process [PMID 16115871]
   provides input for step 6 (chylomicron retinoid binding)
3. enzyme activator activity, enabled by Clps [mutant phenotype: PMID 11751900]
   part of: retinoid metabolic process [PMID 11751900]
   directly positively regulates (+) step 4 (Pnlip retinyl-palmitate esterase activity) [mutant phenotype: PMID 11751900]
4. retinyl-palmitate esterase activity, enabled by Pnlip [direct assay: PMID 10769148]
   water + all-trans-retinyl palmitate => hexadecanoic acid
   occurs in: extracellular region
   part of: retinoid metabolic process [PMID 10769148]
   primary output: all-trans-retinol
   provides input for step 5 (Dgat1 retinol O-fatty-acyltransferase activity)
5. retinol O-fatty-acyltransferase activity, enabled by Dgat1 [mutant phenotype: PMID 18348983]
   occurs in: endoplasmic reticulum membrane
   part of: retinoid metabolic process [PMID 18348983]
   provides input for step 6 (chylomicron retinoid binding)
6. retinoid binding, enabled by chylomicron
   input: unnamed entity
   occurs in: cytosol
   part of: chylomicron assembly
   is causally upstream of, positive effect (+) step 16 (activity)
7. lipoprotein lipase activity, enabled by Lpl [genetic interaction: PMID 25589507]
   occurs in: extracellular region [PMID 25589507]
   output: long-chain fatty acid; diglyceride
   part of: retinoid metabolic process [PMID 25589507]
   is causally upstream of step 8 (Ldlr low-density lipoprotein particle receptor activity)
8. low-density lipoprotein particle receptor activity, enabled by Ldlr [mutant phenotype: PMID 8798405]
   occurs in: plasma membrane (part of hepatocyte) [PMID 8798405]
   part of: retinoid metabolic process [PMID 8798405]
   is causally upstream of step 9 (all-trans-retinyl-palmitate hydrolase, all-trans-retinol forming activity)
9. all-trans-retinyl-palmitate hydrolase, all-trans-retinol forming activity
   water => hydron + all-trans-retinol
   occurs in: early endosome (part of hepatocyte)
   part of: retinoid metabolic process
   provides input for step 10 (Rbp1 all-trans-retinol binding)
10. all-trans-retinol binding, enabled by Rbp1 [direct assay, genetic interaction: PMID 15193143, PMID 23362116]
   input: all-trans-retinol [PMID 23362116]
   occurs in: cytosol (part of hepatocyte)
   part of: retinoid metabolic process
   directly negatively regulates (-) step 11 (Adh1 all-trans-retinol dehydrogenase (NAD+) activity)
   provides input for step 12 (molecular carrier activity)
11. all-trans-retinol dehydrogenase (NAD+) activity, enabled by Adh1 [genetic interaction: PMID 15193143]
12. molecular carrier activity
   part of: retinol transport (primary input all-trans-retinol)
   provides input for step 13 (Rbp1 all-trans-retinol binding)
13. all-trans-retinol binding, enabled by Rbp1 [direct assay, genetic interaction: PMID 15193143, PMID 23362116]
   input: all-trans-retinol [PMID 23362116]
   occurs in: cytosol
   part of: lipid storage (part of retinoid metabolic process; occurs in hepatic stellate cell; primary input all-trans-retinyl ester) [PMID 10487743]
   directly negatively regulates (-) step 14 (Adh1 all-trans-retinol dehydrogenase (NAD+) activity)
   provides input for step 15 (Lrat O-palmitoyltransferase activity)
14. all-trans-retinol dehydrogenase (NAD+) activity, enabled by Adh1 [genetic interaction: PMID 15193143]
15. O-palmitoyltransferase activity, enabled by Lrat [direct assay: PMID 10487743, PMID 11108736]
   occurs in: endoplasmic reticulum membrane
   output: all-trans-retinyl ester
   part of: lipid storage (part of retinoid metabolic process; occurs in hepatic stellate cell; primary input all-trans-retinyl ester) [PMID 14684738, PMID 16115871]
16. molecular function not specified
   input: all-trans-retinyl ester (part of chylomicron)
   part of: secretion (starts from cytosol)
   is causally upstream of, positive effect (+) step 17 (activity)
17. molecular function not specified
   occurs in: extracellular region
   part of: chylomicron remodeling
   provides input for step 7 (Lpl lipoprotein lipase activity)